Formaldehyde degradation in Parastagonospora nodorum (strain SN15 / ATCC MYA-4574 / FGSC 10173) (Glume blotch fungus) (Phaeosphaeria nodorum)

Class: One-carbon metabolism

Sub-pathway: formate from formaldehyde (glutathione route)
Step 1 of 3: Putative glutathione-dependent formaldehyde-activating enzyme, gene SNOG_01600, UniProt Q0V314, EC 4.4.1.22
  S-(hydroxymethyl)glutathione = glutathione + formaldehyde [RHEA:22488]
  Cofactors: Zn(2+)
  Evidence for the pathway: by sequence model
